PPP3CC (protein phosphatase 3 catalytic subunit gamma)
Homo sapiens, CollecTRI2

Regulator class: other regulator or complex
Content: signed links from curated resources and from text mining of abstracts (ExTRI2); counts in brackets are statements of an increase or a decrease

Activated targets (1):
- IL6 (interleukin 6): SIGNOR (2 up, 0 down); PMID 18177723
